MNXR169386: 3-hydroxy-4-methyl-anthranilyl-[aryl-carrier protein] 5-monooxygenase

Reaction: 3-hydroxy-4-methylanthranilyl-[aryl-carrier protein] + NADH + O2 = 3,5-dihydroxy-4-methylanthranilyl-[aryl-carrier protein] + NAD(+) + H2O
Not balanced or not checked.
Compounds:
- 3-hydroxy-4-methylanthranilyl-[aryl-carrier protein] (MNXM1090476; rheaG:12474)
- NADH (MNXM10; chebi:57945), C21H27N7O14P2, charge -2, SMILES NC(=O)C1=CN([C@@H]2O[C@H](COP(=O)([O-])OP(=O)([O-])OC[C@H]3O[C@@H](N4C=NC5=C4N=CN=C5N)[C@H](O)[C@@H]3O)[C@@H](O)[C@H]2O)C=CC1
- O2 (MNXM735438; chebi:15379), O2, charge 0, SMILES O=O
- 3,5-dihydroxy-4-methylanthranilyl-[aryl-carrier protein] (MNXM1090477; rheaG:12475)
- NAD(+) (MNXM8; chebi:57540), C21H26N7O14P2, charge -1, SMILES NC(=O)C1=CC=C[N+]([C@@H]2O[C@H](COP(=O)([O-])OP(=O)([O-])OC[C@H]3O[C@@H](N4C=NC5=C4N=CN=C5N)[C@H](O)[C@@H]3O)[C@@H](O)[C@H]2O)=C1
- H2O (WATER; mnx:WATER), H2O, charge 0, SMILES [H]O[H]
EC numbers: 1.14.13.223 (3-hydroxy-4-methyl-anthranilyl-[aryl-carrier protein] 5-monooxygenase)

The same reaction in each source database:
- Rhea 49716: 3-hydroxy-4-methylanthranilyl-[aryl-carrier protein] + NADH + O2 + H(+) = 3,5-dihydroxy-4-methylanthranilyl-[aryl-carrier protein] + NAD(+) + H2O
